Non-coding RNA Networks in Inflammation-Associated Colorectal Cancer
Integrating Inflammatory and Epigenetic Signatures in IBD-Associated Colorectal Carcinogenesis: Models, Mechanisms, and Clinical Implications. Kostas A. Triantaphyllopoulos, et al. Int J Mol Sci. 2025 Oct;26(19). PMC12524939, F4

Non-coding RNA Networks in Inflammation-Associated Colorectal Cancer. The above diagram illustrates the interactions between key ncRNAs and inflammation-related signaling cascades within the colorectal tumor microenvironment. The upper region depicts inflammatory cytokines (e.g., IL-6, TNF-α) activating intracellular pathways such as NF-κB, STAT3, in CRC epithelial cells, which in turn regulate the expression of oncogenic miRNAs and interact with Wnt/β-catenin in colonic epithelial cells. These signals modulate the transcriptional expression of lncRNAs (HOTAIR, MALAT1), miRNAs (miR-21, miR-155) and circRNAs (circHIPK3, circCCDC66) in CRC pathogenesis. Circular RNAs act as sponges modulating miRNA activity, such as circCCDC66 protecting PTEN from miRNA-mediated repression, while circHIPK3 affecting NF-κB signaling. Downstream key targets include tumor suppressor genes (e.g., PTEN, PDCD4) and oncogenes (e.g., BCL2, Wnt/β-catenin), leading to increased cell survival, proliferation, and evasion of apoptosis. The diagram portrays chromatin-level epigenetic changes, including DNA methylation and histone modification (e.g., H3K27me3), which are orchestrated by ncRNA-interacting complexes such as PRC2. This integrated view underscores the central role of ncRNAs in mediating inflammation-associated carcinogenesis. Notes: The references in brackets refer to PMIDs, which support the interactions. PMIDs: [1], [35305641]; [2], [35961438]; [3], [29263891]; [4], [36733201]; [5], [24165275]; [6], [32380907]. Bold black fonts (NFκB, STAT3, Wnt/β-catenin) indicate transcriptional hubs activated in the nucleus, connected by black arrows (canonical activation). Light blue fonts (e.g., NFκB) denote transcription factors when directly targeted by miRNAs, shown by thin blue inhibitory arrows. The circHIPK3 black arrow “attacking” the miRNAs means that circHIPK3 functions as a competing endogenous RNA (ceRNA): it binds and sponges miRNAs, thereby reducing their availability to repress targets like NFκB or PTEN. Black arrows from extracellular factors (IL-6, TNFα) reflect cytokine-induced pathway activation feeding into the nucleus

Text mining of the figure suggests these Homo sapiens genes: TNF, HOTAIR, MALAT1, STAT3, CTNNB1, PTEN, BCL2
